GALNT8 (Homo sapiens): relations recorded in HumanCyc
Pathway Commons derived these pairs by rule from the database's reactions. Any PMIDs belong to those reactions, and may not test the pair.

GALNT8 catalyses a step that follows the step catalysed by CDC14A; CDC14B; CDC14C; CDKN3; CHP1; CTDNEP1; CTDP1; CTDSP1; CTDSP2; DUSP1; DUSP10; DUSP12; DUSP13A; DUSP13B; DUSP14; DUSP15; DUSP16; DUSP18; DUSP19; DUSP2; DUSP21; DUSP22; DUSP23; DUSP26; DUSP28.
GALNT8 catalyses a step that follows the step catalysed by DUSP29; DUSP3; DUSP4; DUSP5; DUSP6; DUSP7; DUSP8; DUSP9; EPM2A; GALE [PMID 15175331]; ILKAP; OGA [PMID 11788610]; PHLPP1; PHLPP2; PPEF1; PPEF2; PPM1A; PPM1B; PPM1D; PPM1E; PPM1F; PPM1G; PPM1H; PPM1J; PPM1K.
GALNT8 catalyses a step that follows the step catalysed by PPM1L; PPM1M; PPM1N; PPP1CA; PPP1CC; PPP1R10; PPP1R1C; PPP1R2C; PPP1R2P1; PPP1R3B; PPP1R3C; PPP1R3D; PPP1R7; PPP2CA; PPP2R1A; PPP2R5C; PPP3CA; PPP3CB; PPP3CC; PPP3R2; PPP4C; PPP4R1L; PPP4R2; PPP5C; PPP6C.
GALNT8 catalyses a step that follows the step catalysed by PPTC7; PTEN [PMID 9256433]; PTPMT1; SSH1; SSH2; SSH3; SSU72; UBLCP1; UGT2A1.
GALNT8 catalyses a step that precedes the step catalysed by NME1 [PMID 9924799]; NME2 [PMID 9924799]; NME2P1; NME3; NME4 [PMID 9098850]; NME5; NME6; NME7; RRM1 [PMID 16376858]; RRM2 [PMID 16376858]; RRM2B.
GALNT8 controls consumption of UDP-N-acetyl-alpha-D-galactosamine(2-).
GALNT8 controls production of UDP(3-) [PMID 9295285, 9394011, 9765313, 10767557, 12417297, 12507512 and 3 more].